USP3 (ubiquitin specific peptidase 3)
Signalling relations curated in SPIKE. Organism: Homo sapiens.

- Downstream: USP3 inhibits (-) H2A by mrna stability, acting on H2AZ1 [van Attikum 2009, PMID 19342239]
- Downstream: USP3 activates (+) H2A by deubiqitination, acting on H2AZ1 [van Attikum 2009, PMID 19342239]